probable soluble lytic transglycosylase (PA3020); also called slt

Organism: Pseudomonas aeruginosa PAO1
Location: Periplasmic
Specific function: hydrolase activity, hydrolyzing O-glycosyl compounds